MK-3697
Type: synthetic organic

Targets:
- OX1 receptor [Hcrtr1] (antagonist; pKi 5.6; rat; PMID 35589803)
- OX1 receptor [HCRTR1] (antagonist; pKi 5.5; human; PMID 35589803)
- OX1 receptor [Hcrtr1] (antagonist; pKi 5.4; mouse; PMID 35589803)
- OX1 receptor (antagonist; pKi 5.5; dog; PMID 35589803)
- OX1 receptor [HCRTR1] (antagonist; pKi 5.4; human; PMID 25248679)
- OX2 receptor (antagonist; pKi 9.0; dog; PMID 35589803)
- OX2 receptor [HCRTR2] (antagonist; pKi 9.0; human; PMID 35589803)
- OX2 receptor [HCRTR2] (antagonist, selective; pKi 9.0; human; PMID 25248679)
- OX2 receptor [Hcrtr2] (antagonist; pKi 8.8; mouse; PMID 35589803)
- OX2 receptor [Hcrtr2] (antagonist; pKi 8.7; rat; PMID 35589803)